A glycan

[Properties]
Mass: 162.1 (Ser)
Composition: (Gal)1 (Ser)1

Name of this glycan: (Gal)1 (Ser)1
KEGG glycan G12553

[Cross-references]
CCSD
:
30822
37940
38182
38183
38189
38190
38198
38199
43919
45563
45564
GlyTouCan:
G09546QO
